rabeprazole-thioether
Homo sapiens, Comparative Toxicogenomics Database, MeSH C523099

Interactions in context:
- rabeprazole-thioether inhibits the reaction [CYP2C19 protein results in increased hydroxylation of Mephenytoin] (PMID 15258107)
- rabeprazole-thioether inhibits the reaction [CYP2C9 protein results in increased hydroxylation of Diclofenac] (PMID 15258107)
- rabeprazole-thioether inhibits the reaction [CYP2D6 protein results in increased hydroxylation of bufuralol] (PMID 15258107)
- rabeprazole-thioether inhibits the reaction [CYP3A4 protein results in increased hydroxylation of Midazolam] (PMID 15258107)
